Organism: Homo sapiens

Regulation collected from pathway and interaction resources:
1. PRKCD (Protein kinase C delta type) acts on [this gene product] [BEL-Large-Corpus, HPRD, PhosphoPoint, PhosphoSite, phosphoELM; PMID 10206975, 11713246, 15212693]
2. PRKACA (cAMP-dependent protein kinase catalytic subunit alpha) inhibits [this gene product] [CA1, Cui2007, PhosphoSite, Wang, iPTMnet; PMID 8893032, 11749379]
3. CASK (Peripheral plasma membrane protein CASK) acts on [this gene product] [HPRD, PhosphoPoint; PMID 11742811]
4. EGFR (Epidermal growth factor receptor) activates [this gene product] [PhosphoSite, SIGNOR, iPTMnet; PMID 21486282]
5. IL16 (Pro-interleukin-16) acts on [this gene product] [CellTalkDB, Cellinker, Fantom5, HPRD, Ramilowski2015, iTALK; PMID 10479680]
6. LIN7B (Protein lin-7 homolog B) acts on [this gene product] [DOMINO, HPRD, Lit-BM-17, PDZBase, SPIKE; PMID 11742811]
7. LIN7C (Protein lin-7 homolog C) acts on [this gene product] [CellTalkDB, Fantom5, STRING, iTALK; PMID 32196115]
8. PRKCA (Protein kinase C alpha type) inhibits [this gene product] [PhosphoSite, SIGNOR, iPTMnet, phosphoELM; PMID 10206975]
9. E2F4 (Transcription factor E2F4) regulates transcription of [this gene product] [HTRIdb; PMID 17531812]
10. 1045 acts on [this gene product] [Guide2Pharma; PMID 7969496]
11. 1102 acts on [this gene product] [Guide2Pharma; PMID 7969496]
12. 1103 acts on [this gene product] [Guide2Pharma; PMID 7969496]
13. 444899 acts on [this gene product] [Guide2Pharma; PMID 11306688]
14. Phosphorylation at Thr53 by PRKCD [BEL-Large-Corpus, KEA, PhosphoSite, phosphoELM; PMID 10206975, 11713246, 15212693]; PRKCA [PhosphoSite, SIGNOR, phosphoELM; PMID 10206975]
15. Phosphorylation at Tyr234 by EGFR [PhosphoSite, SIGNOR; PMID 21486282]
16. Phosphorylation at Ser443 by PRKACA [KEA; PMID 11749379]
17. Binding partners, no direction known: DLG4 [CA1, Cui2007, HPRD, LMPID, Wang; PMID 8893032, 10627592]; SCRIB [HINT, IntAct; PMID 24550280, 30126976]; SCRIB [HINT, IntAct; PMID 24550280, 30126976]; TAX1BP3 [ELM, HINT, LMPID; PMID 19635485]

Intercellular roles and location: cell surface, intracellular, ion channel, peripheral, plasma membrane, transmembrane, transporter

Target: KCNJ4
Identifier: P48050
Protein name: Inward rectifier potassium channel 4